Predicted human protein complexes, hu.MAP 2.0, confidence level 4 of 5 (1 is the highest)

Complex 01648: HSPB7, FLNC
Complex 01649: HIKESHI, STAMBP, CHMP3
Complex 01652: TNKS2, GMDS, TNKS
Complex 01654: TRMT2A, APEX1, SMU1, CCT5, IK
Complex 01656: DEFA1;DEFA1B, IGFBP2, BMPER, DEFA1
Complex 01657: ZSWIM6, GLMN
Complex 01658: PDIA4, XDH
Complex 01661: MICALL1, MICALL2, MICAL3, RAB8A, RAB8B
Complex 01666: CLEC11A, IKBIP, MSR1, PAWR, PCNT
Complex 01673: FAM222A, TEKT2, NLK
Complex 01675: CCDC158, TRIM16L, TRIM16
Complex 01676: SMARCAD1, ZNF785, BEND3, DOCK6, TRIO
Complex 01678: CCDC102A, LAMTOR4, INCENP, CDCA8, BIRC5
Complex 01679: WASHC5, WASHC4
Complex 01683: POM121, POM121C
Complex 01688: FOXN2, FOXJ1, RFX3, RFX1
Complex 01689: BTN3A3, BTN3A1, BTN3A2, LINC01667
Complex 01691: INTS14, INTS12, INTS11, INTS4, INTS9, INTS5, INTS4P2
Complex 01693: NUB1, VAV1
Complex 01699: DHRS7, SRPRB, THEM6, COX5A, SRPRA
Complex 01700: RNF138, NAP1L5
Complex 01702: MAPKAPK5, ZNF468, FBXL5, MAPK6, ZNF7
Complex 01707: SLC16A2, TEX29
Complex 01709: ITLN1, ITLN2, NACC1
Complex 01710: LSM10, AKAP7, PATL1, LSM5, LSM6, LSM1, TUT1, LSM4
Complex 01713: DOCK11, DOCK9, CZIB, PAAT, CLTC
Complex 01714: ANKRD26, UNC13B, CCDC40, TRAF5
Complex 01717: OLFM2, ZFHX3, TBX2
Complex 01718: GSK3B, TRAK1, RHOT1, TRAK2, OGT
Complex 01723: SPC25, ZWINT, NDC80, SPC24, MIS12, PMF1, NUF2, KNL1, DSN1, NSL1
Complex 01726: ACTR2, CSTF1, RPAP1, GPN2
Complex 01738: ARHGEF16, ATP1A2, P2RY8
Complex 01739: SLC38A9, RRAGD, RRAGC, RRAGA
Complex 01740: NBEAL1, DHRS2, SDC2
Complex 01742: METRNL, HAPLN3, METRN, GPX3, A2M
Complex 01752: CTSL, CTSL3P
Complex 01754: FAM110B, CSNK1D, CSNK1E, RPS4Y2, PER2
Complex 01759: KIF5C, KIF5B, SYNE4, KLC3, KLC1, KLC4, KLC2, FZD6
Complex 01763: MAGED4;MAGED4B, PJA1
Complex 01766: RAB39B, RAB33B, RAB3B, SYTL4, RAB3A